Class: enzyme

Ligands:
compound 25 [PMID: 17935989] (inhibitor, inhibition; pKi 5.8; human; PMID 17935989)

Target: NIMA related kinase 11
Family: NIMA (never in mitosis gene a)- related kinase (NEK) family
Genes: human NEK11; mouse Nek11; rat Nek11